A KEGG ortholog group

## Functional classification
KEGG Orthology (KO) > Brite Hierarchies > Protein families: signaling and cellular processes > Antimicrobial resistance genes
Antimicrobial resistance genes > Gene variants > Aminoglycoside resistance genes > O-Nucleotidyltransferases

Name of this ortholog: kanamycin nucleotidyltransferase
KEGG ortholog K17882
Symbol: aadD, knt
EC: 2.7.7.-

## References
Shaw KJ et al. Molecular genetics of aminoglycoside resistance genes and familial relationships of the aminoglycoside-modifying enzymes. Microbiol Rev 57:138-63 (1993) PMID:8385262
